Hynne2001_Glycolysis (BioModels BIOMD0000000061)

Organism: Saccharomyces cerevisiae
Publication: PMID 11744196
Annotated as: Reactome REACT_1383, GO:0006096, KEGG sce00010

The model reproduces Fig 6 of the paper. The stoichiometry and rate of reactions involving uptake of metabolites from extracellular medium have been changed corresponding to Yvol (ratio of extracellular volume to cytosolic volume) mentioned in the publication. The extracellular and cytosolic compartments have been set to 1. Concentration of extracellular glucose, GlcX, is set to 6.7 according to the equation for cellular glucose uptake rate in Table 7 of the paper. The model was successfully tested on MathSBML and Jarnac
.
.
.
SBML level 2 code generated for the JWS Online project by Jacky Snoep using PySCeS
Run this model online at http://jjj.biochem.sun.ac.za
To cite JWS Online please refer to: Olivier, B.G. and Snoep, J.L. (2004) Web-based modelling using JWS Online , Bioinformatics, 20:2143-2144
.
.
.
.
.
.

Compartments: extracellular (size 1) GO:0005576; cytosol (size 1) GO:0005829

Species
- Extracellular glucose [extracellular]: symbol GlcX; initial 6.7; CHEBI:17234; KEGG C00293
- Cytosolic glucose [cytosol]: symbol Glc; initial 0.573074; CHEBI:17234; KEGG C00293
- ATP [cytosol]: initial 2.1; CHEBI:15422; KEGG C00002
- Glucose-6-Phosphate [cytosol]: symbol G6P; initial 4.2; CHEBI:15954; KEGG C00092
- ADP [cytosol]: initial 1.5; CHEBI:16761; KEGG C00008
- Fructose-6-Phosphate [cytosol]: symbol F6P; initial 0.49; CHEBI:20935; KEGG C00085
- Fructose 1,6-bisphosphate [cytosol]: symbol FBP; initial 4.64; CHEBI:16905; KEGG C00354
- Glyceraldehyde 3-phosphate [cytosol]: symbol GAP; initial 0.115; CHEBI:29052; KEGG C00118
- Dihydroxyacetone phosphate [cytosol]: symbol DHAP; initial 2.95; CHEBI:16108; KEGG C00111
- NAD [cytosol]: initial 0.65; CHEBI:15846; KEGG C00003
- 1,3-Bisphosphoglycerate [cytosol]: symbol BPG; initial 0.00027; CHEBI:16001; KEGG C00236
- NADH [cytosol]: initial 0.33; CHEBI:16908; KEGG C00004
- Phosphoenolpyruvate [cytosol]: symbol PEP; initial 0.04; KEGG C00074; CHEBI:18021
- Pyruvate [cytosol]: symbol Pyr; initial 8.7; CHEBI:15361; KEGG C00022; CHEBI:32816
- Acetaldehyde [cytosol]: symbol ACA; initial 1.48153; CHEBI:15343; KEGG C00084
- EtOH [cytosol]: initial 19.2379; CHEBI:16236; KEGG C00469
- Extracellular ethanol [extracellular]: symbol EtOHX; initial 16.4514; CHEBI:16236; KEGG C000469
- Glycerol [cytosol]: symbol Glyc; initial 4.196; CHEBI:17754; KEGG C00116
- Extracellular glycerol [extracellular]: symbol GlycX; initial 1.68478; CHEBI:17754; KEGG C00116
- Extracellular acetaldehyde [extracellular]: symbol ACAX; initial 1.28836; CHEBI:15343; KEGG C00084
- Extracellular cyanide [extracellular]: symbol CNX; initial 5.20358; CHEBI:17514; KEGG C00177
- AMP [cytosol]: initial 0.33; CHEBI:16027; KEGG C00020
- P [extracellular]: initial 0; fixed
- Mixed flow cyanide [extracellular]: symbol CNX0; initial 5.6; fixed; CHEBI:17514; KEGG C00177
- Mixed flow glucose [extracellular]: symbol GlcX0; initial 24; fixed; CHEBI:17234; KEGG C00293

Reactions
1. Glucose Mixed flow to extracellular medium: Mixed flow glucose [extracellular] <=> Extracellular glucose [extracellular]
   rate = extracellular * k0 * (GlcX0 - GlcX)
   with k0 = 0.048 minute inverse
   GO:0015758
2. Glucose uptake: Extracellular glucose [extracellular] <=> 59 Cytosolic glucose [cytosol]
   modifier: Glucose-6-Phosphate [cytosol] (lowers the rate)
   rate = extracellular * V2f / Yvol * GlcX / K2Glc / (1 + GlcX / K2Glc + (P2 * GlcX / K2Glc + 1) / (P2 * Glc / K2Glc + 1) * (1 + Glc / K2Glc + G6P / K2IG6P + Glc * G6P / (K2Glc * K2IIG6P))) - cytosol * V2r / Yvol * Glc / K2Glc / (1 + Glc / K2Glc + (P2 * Glc / K2Glc + 1) / (P2 * GlcX / K2Glc + 1) * (1 + GlcX / K2Glc) + G6P / K2IG6P + Glc * G6P / (K2Glc * K2IIG6P))
   with V2f = 1014.96 mM per minute, Yvol = 59, K2Glc = 1.7 milliMolar, P2 = 1, K2IG6P = 1.2 milliMolar, K2IIG6P = 7.2 milliMolar, V2r = 1014.96 mM per minute
   Reactome REACT_212, GO:0046323
3. Hexokinase: ATP [cytosol] + Cytosolic glucose [cytosol] <=> Glucose-6-Phosphate [cytosol] + ADP [cytosol]
   rate = cytosol * V3m * ATP * Glc / (K3DGlc * K3ATP + K3Glc * ATP + K3ATP * Glc + Glc * ATP)
   with V3m = 51.7547 mM per minute, K3DGlc = 0.37 milliMolar, K3ATP = 0.1 milliMolar, K3Glc = 0 milliMolar
   Reactome REACT_1318, EC 2.7.1.2, KEGG R00299
4. Phosphoglucoisomerase: Glucose-6-Phosphate [cytosol] <=> Fructose-6-Phosphate [cytosol]
   rate = cytosol * (V4f * G6P / (K4G6P + G6P + K4G6P / K4F6P * F6P) - V4r * F6P / K4eq / (K4G6P + G6P + K4G6P / K4F6P * F6P))
   with V4f = 496.042 mM per minute, K4G6P = 0.8 milliMolar, K4F6P = 0.15 milliMolar, V4r = 496.042 mM per minute, K4eq = 0.13
   EC 5.3.1.9, KEGG R00771, Reactome REACT_1164
5. Phosphofructokinase: Fructose-6-Phosphate [cytosol] + ATP [cytosol] <=> Fructose 1,6-bisphosphate [cytosol] + ADP [cytosol]
   modifier: AMP [cytosol] (raises the rate)
   rate = cytosol * V5m * F6P^2 / (K5 * (1 + kappa5 * ATP / AMP * ATP / AMP) + F6P^2)
   with V5m = 45.4327 mM per minute, K5 = 0.021 mM squared, kappa5 = 0.15
   EC 2.7.1.11, KEGG R00756, Reactome REACT_1840
6. Aldolase: Fructose 1,6-bisphosphate [cytosol] <=> Glyceraldehyde 3-phosphate [cytosol] + Dihydroxyacetone phosphate [cytosol]
   rate = cytosol * (V6f * FBP / (K6FBP + FBP + GAP * K6DHAP * V6f / (K6eq * V6f * ratio6) + DHAP * K6GAP * V6f / (K6eq * V6f * ratio6) + FBP * GAP / K6IGAP + GAP * DHAP * V6f / (K6eq * V6f * ratio6)) - V6f * GAP * DHAP / K6eq / (K6FBP + FBP + GAP * K6DHAP * V6f / (K6eq * V6f * ratio6) + DHAP * K6GAP * V6f / (K6eq * V6f * ratio6) + FBP * GAP / K6IGAP + GAP * DHAP * V6f / (K6eq * V6f * ratio6)))
   with V6f = 2207.82 mM per minute, K6FBP = 0.3 milliMolar, K6DHAP = 2 milliMolar, K6eq = 0.081 milliMolar, ratio6 = 5, K6GAP = 4 milliMolar, K6IGAP = 10 milliMolar
   EC 4.1.2.13, KEGG R01070
7. Triosephosphate isomerase: Dihydroxyacetone phosphate [cytosol] <=> Glyceraldehyde 3-phosphate [cytosol]
   rate = cytosol * (V7f * DHAP / (K7DHAP + DHAP + K7DHAP / K7GAP * GAP) - V7r * GAP / K7eq / (K7DHAP + DHAP + K7DHAP / K7GAP * GAP))
   with V7f = 116.365 mM per minute, K7DHAP = 1.23 milliMolar, K7GAP = 1.27 milliMolar, V7r = 116.365 mM per minute, K7eq = 0.055
   Reactome REACT_1693, EC 5.3.1.1, KEGG R01015
8. Glyceraldehyde 3-phosphate dehydrogenase: Glyceraldehyde 3-phosphate [cytosol] + NAD [cytosol] <=> NADH [cytosol] + 1,3-Bisphosphoglycerate [cytosol]
   rate = cytosol * (V8f * GAP * NAD / K8GAP / K8NAD / ((1 + GAP / K8GAP + BPG / K8BPG) * (1 + NAD / K8NAD + NADH / K8NADH)) - V8r * BPG * NADH / K8eq / K8GAP / K8NAD / ((1 + GAP / K8GAP + BPG / K8BPG) * (1 + NAD / K8NAD + NADH / K8NADH)))
   with V8f = 833.858 mM per minute, K8GAP = 0.6 milliMolar, K8NAD = 0.1 milliMolar, K8BPG = 0.01 milliMolar, K8NADH = 0.06 milliMolar, V8r = 833.858 mM per minute, K8eq = 0.0055
   Reactome REACT_587, EC 1.2.1.12, KEGG R01061
9. Phosphoenolpyruvate synthesis: 1,3-Bisphosphoglycerate [cytosol] + ADP [cytosol] <=> Phosphoenolpyruvate [cytosol] + ATP [cytosol]
   rate = cytosol * (k9f * BPG * ADP - k9r * PEP * ATP)
   with k9f = 443866 mM inverse min inverse, k9r = 1528.62 mM inverse min inverse
   Reactome REACT_1771, KEGG R01512, KEGG R01518, KEGG R00658, EC 2.7.2.3, EC 5.4.2.1, EC 4.2.1.11
10. Pyruvate kinase: ADP [cytosol] + Phosphoenolpyruvate [cytosol] <=> Pyruvate [cytosol] + ATP [cytosol]
   rate = cytosol * V10m * ADP * PEP / ((K10PEP + PEP) * (K10ADP + ADP))
   with V10m = 343.096 mM per minute, K10PEP = 0.2 milliMolar, K10ADP = 0.17 milliMolar
   Reactome REACT_1911, EC 2.7.1.40, KEGG R00200
11. Pyruvate decarboxylase: Pyruvate [cytosol] <=> Acetaldehyde [cytosol]
   rate = cytosol * V11m * Pyr / (K11 + Pyr)
   with V11m = 53.1328 mM per minute, K11 = 0.3 milliMolar
   EC 4.1.1.1, KEGG R00224
12. Alcohol dehydrogenase: NADH [cytosol] + Acetaldehyde [cytosol] <=> NAD [cytosol] + EtOH [cytosol]
   rate = cytosol * V12m * ACA * NADH / ((K12NADH + NADH) * (K12ACA + ACA))
   with V12m = 89.8023 mM per minute, K12NADH = 0.1 milliMolar, K12ACA = 0.71 milliMolar
   EC 1.1.1.1, KEGG R00754, Reactome REACT_799
13. Ethanol out: 59 EtOH [cytosol] <=> Extracellular ethanol [extracellular]
   rate = k13 / Yvol * (cytosol * EtOH - extracellular * EtOHX)
   with k13 = 16.72 minute inverse, Yvol = 59
   GO:0015850
14. Ethanol flow: Extracellular ethanol [extracellular] <=> P [extracellular]
   rate = extracellular * k0 * EtOHX
   with k0 = 0.048 minute inverse
   GO:0015850
15. Glycerol synthesis: Dihydroxyacetone phosphate [cytosol] + NADH [cytosol] <=> Glycerol [cytosol] + NAD [cytosol]
   rate = cytosol * V15m * DHAP / (K15DHAP * (1 + K15INADH / NADH * (1 + NAD / K15INAD)) + DHAP * (1 + K15NADH / NADH * (1 + NAD / K15INAD)))
   with V15m = 81.4797 mM per minute, K15DHAP = 25 milliMolar, K15INADH = 0.034 milliMolar, K15INAD = 0.13 milliMolar, K15NADH = 0.13 milliMolar
   KEGG R01034, KEGG R01011, EC 1.1.1.6, EC 2.7.1.29
16. Glycerol out: 59 Glycerol [cytosol] <=> Extracellular glycerol [extracellular]
   rate = k16 / Yvol * (cytosol * Glyc - extracellular * GlycX)
   with k16 = 1.9 minute inverse, Yvol = 59
   GO:0015850
17. Glycerol flow: Extracellular glycerol [extracellular] <=> P [extracellular]
   rate = extracellular * k0 * GlycX
   with k0 = 0.048 minute inverse
   GO:0015850
18. Acetaldehyde out: 59 Acetaldehyde [cytosol] <=> Extracellular acetaldehyde [extracellular]
   rate = k18 / Yvol * (cytosol * ACA - extracellular * ACAX)
   with k18 = 24.7 minute inverse, Yvol = 59
19. Acetaldehyde flow: Extracellular acetaldehyde [extracellular] <=> P [extracellular]
   rate = extracellular * k0 * ACAX
   with k0 = 0.048 minute inverse
20. Cyanide-Acetaldehyde flow: Extracellular cyanide [extracellular] + Extracellular acetaldehyde [extracellular] <=> P [extracellular]
   rate = extracellular * k20 * ACAX * CNX
   with k20 = 0.00283828 mM inverse min inverse
21. Cyanide flow: Mixed flow cyanide [extracellular] <=> Extracellular cyanide [extracellular]
   rate = extracellular * k0 * (CNX0 - CNX)
   with k0 = 0.048 minute inverse
22. Storage: ATP [cytosol] + Glucose-6-Phosphate [cytosol] <=> ADP [cytosol]
   rate = cytosol * k22 * ATP * G6P
   with k22 = 2.25932 mM inverse min inverse
   GO:0043211
23. ATP consumption: ATP [cytosol] <=> ADP [cytosol]
   rate = cytosol * k23 * ATP
   with k23 = 3.2076 minute inverse
   GO:0006200
24. Adenylate kinase: ATP [cytosol] + AMP [cytosol] <=> 2 ADP [cytosol]
   rate = cytosol * (k24f * AMP * ATP - k24r * ADP^2)
   with k24f = 432.9 mM inverse min inverse, k24r = 133.333 mM inverse min inverse
   EC 2.7.4.3, GO:0004017